# malonyl-CoA carboxy-lyase (acetyl-CoA-forming)
KEGG reaction R00233

Equation:
Malonyl-CoA <=> Acetyl-CoA + CO2

Compounds:
- CO2 (C00011, CO2)
- Acetyl-CoA (C00024, C23H38N7O17P3S)
- Malonyl-CoA (C00083, C24H38N7O19P3S)

Substrate-product pairs:
- Acetyl-CoA / Malonyl-CoA (RC00040)

Pathways:
- beta-Alanine metabolism (map00410)
- Propanoate metabolism (map00640)
- Metabolic pathways (map01100)

Enzymes:
- malonyl-CoA decarboxylase (EC 4.1.1.9)

Orthologs:
- malonyl-CoA decarboxylase (MLYCD, K01578): human MLYCD; Arabidopsis AT4G04320

Cross-references:
- RHEA: 18784
